multiple organisms: enzymatic reactions outside pathways, EC 2.1 (part 2 of 2)

Source: MetaCyc

Reactions (part 2 of 2):
- 3 S-adenosyl-L-methionine + an N-terminal-(A/S)PK-[protein] => 3 S-adenosyl-L-homocysteine + an N terminal N,N,N-trimethyl-(A/S)PK-[protein] + 3 H+ (EC 2.1.1.244; RXN-13225)
   enzyme: protein N-terminal methyltransferase [Homo sapiens], encoded by NTMT1 (AD-003)
- S-adenosyl-L-methionine + an N2-dimethylguanine26/N2-methylguanine27 => an N2-dimethylguanine26/N2-dimethylguanine27 + S-adenosyl-L-homocysteine + H+ (EC 2.1.1.215; RXN-12381)
   enzyme: tRNA (N2-methylguanine27-N2-methyltransferase [Aquifex aeolicus], encoded by trm1 (aq_841)
- S-adenosyl-L-methionine + glutathione => S-methylglutathione + S-adenosyl-L-homocysteine + H+ (EC 2.1.1.-; RXN-19922)
   enzyme: S-adenosyl-L-methionine:glutathione methyltransferase [Escherichia coli], encoded by cheR (b1884); located in inner membrane (sensu Gram-negative Bacteria), cytosol
- S-adenosyl-L-methionine + welwitindolinone B isothiocyanate => S-adenosyl-L-homocysteine + N-methylwelwitindolinone B isothiocyanate + H+ (EC 2.1.1.M44; RXN-19291)
   enzyme: welwitindolinone B isothiocyanate N-methyltransferase [Hapalosiphon welwitschii UTEX B 1830], encoded by welM (A0A067YYI8)
- S-adenosyl-L-methionine + an adenine in DNA => S-adenosyl-L-homocysteine + an N6-methyladenine in DNA + H+ (EC 2.1.1.72; 2.1.1.72-RXN)
   enzyme: DNA adenine methyltransferase [Escherichia coli], encoded by yhdJ (b3262); located in cytosol
   enzyme: DNA adenine methyltransferase [Escherichia coli], encoded by dam (b3387); inhibited by S-adenosyl-L-homocysteine (competitive), sinefungin (competitive); located in cytosol
- a tetrahydrofolate + trimethyl sulfonium <=> H+ + dimethyl sulfide + a 5-methyltetrahydrofolate (EC 2.1.1.19; 2.1.1.19-RXN)
   enzyme: trimethylsulfonium-tetrahydrofolate methyltransferase, gene not recorded
- S-adenosyl-L-methionine + a uridine2479 in 23S rRNA => S-adenosyl-L-homocysteine + a 2'-O-methyluridine2479 in 23S rRNA + H+ (EC 2.1.1.208; RXN-12227)
   enzyme: 23S rRNA (uridine2479-2'-O)-methyltransferase [Streptomyces viridochromogenes], encoded by aviRb (Q9F5K6)
- 2 S-adenosyl-L-methionine + adenine2503 in 23S rRNA + 2 reduced [2Fe-2S] ferredoxin => S-adenosyl-L-homocysteine + L-methionine + 5'-deoxyadenosine + a 2-methyladenine2503 in 23S rRNA + 2 oxidized [2Fe-2S] ferredoxin (EC 2.1.1.192; RXN-11586)
   enzyme: 23S rRNA m2A2503 methyltransferase [Escherichia coli], encoded by rlmN (b2517); cofactors: a [4Fe-4S] iron-sulfur cluster
- S-adenosyl-L-methionine + 7,8,4'-trihydroxyflavone => H+ + S-adenosyl-L-homocysteine + 7,4'-dihydroxy, 8-methoxyflavone (EC 2.1.1.-; RXN-14658)
   enzyme: 7,8,4'-trihydroxyflavone methyltransferase, gene not recorded (protein flavonoid 8-O-methyltransferase); cofactors: Mg2+
   enzyme: enzyme [Ocimum basilicum], encoded by PFOMT-1, F8OMT-1
- S-adenosyl-L-methionine + dTDP-3-N-methylamino-4-oxo-2,3,6-trideoxy-α-D-glucose => S-adenosyl-L-homocysteine + dTDP-3-N,N-dimethylamino-4-oxo-2,3,6-trideoxy-α-D-glucose + H+ (EC 2.1.1.-; RXN-13658)
   enzyme: dTDP-3-N-methylamino-4-oxo-2,3,6-trideoxy-α-D-glucose N-methyltransferase [Micromonospora megalomicea], encoded by megDIII (Q9F836)
- S-adenosyl-L-methionine + a uracil747 in 23S rRNA => a 5-methyluracil747 in 23S rRNA + S-adenosyl-L-homocysteine + H+ (EC 2.1.1.189; RXN-11600)
   enzyme: 23S rRNA m5U747 methyltransferase [Escherichia coli], encoded by rlmC (b0859); located in cytosol
- S-adenosyl-L-methionine + a [histone H3] N6,N6-dimethyl-L-lysine-9 => S-adenosyl-L-homocysteine + a [histone H3] N6,N6,N6-trimethyl-L-lysine-9 + H+ (EC 2.1.1.366; RXN-20611)
   enzyme: Histone-lysine N-methyltransferase SUV39H2 [Homo sapiens], encoded by KMT1B (Q9H5I1); located in nucleus
   enzyme: Histone-lysine N-methyltransferase EHMT2 [Homo sapiens], encoded by KMT1C (Q96KQ7); located in nuclear lumen, nucleus
   enzyme: Histone-lysine N-methyltransferase EHMT1 [Homo sapiens], encoded by KMT1D (Q9H9B1); located in nuclear lumen, nucleus
   enzyme: Histone-lysine N-methyltransferase SETDB1 [Homo sapiens], encoded by KMT1E (Q15047); located in plasma membrane (sensu Animalia), cytosol, nuclear lumen, nucleus, cytoskeleton
   enzyme: Histone-lysine N-methyltransferase SETDB2 [Homo sapiens], encoded by KMT1F (Q96T68); located in cytosol, nuclear lumen, nucleus
   enzyme: PR domain zinc finger protein 2 [Homo sapiens], encoded by KMT8 (Q13029); located in Golgi apparatus, nucleus
   enzyme: Histone-lysine N-methyltransferase SUV39H1 [Homo sapiens], encoded by KMT1A (O43463); located in nuclear lumen, nucleus
- S-adenosyl-L-methionine + cobalt-precorrin-2 => S-adenosyl-L-homocysteine + cobalt-precorrin-3 (EC 2.1.1.151; RXN-8760)
   enzyme: cobalt-precorrin-2 (C20)-methyltransferase [Salmonella enterica], encoded by cbiL (STM2024)
- S-adenosyl-L-methionine + a guanine26/guanine27 in tRNA => an N2-methylguanine26/guanine27 in tRNA + S-adenosyl-L-homocysteine + H+ (EC 2.1.1.215; RXN-12378)
   enzyme: tRNA (guanine26-N2-methyltransferase [Aquifex aeolicus], encoded by trm1 (aq_841)
- 2 S-adenosyl-L-methionine + a [methyl coenzyme-M reductase]-L-arginine + a reduced unknown electron carrier => S-adenosyl-L-homocysteine + L-methionine + 5'-deoxyadenosine + a [methyl coenzyme-M reductase]-(5S)-C-methyl-L-arginine + an oxidized unknown electron carrier + 2 H+ (EC 2.1.1.379; RXN-21081)
   enzyme: [Methyl coenzyme M reductase]-L-arginine C-5-methyltransferase [Methanosarcina acetivorans], encoded by MA_4551
- (+)-demethylpiperitol + a tetrahydrofolate => (+)-didemethylpinoresinol + a 5,10-methylenetetrahydrofolate (EC 2.1.5.1; RXN-18466)
   enzyme: sesamin monocatechol methylene transferase, gene not recorded (protein sesamine methylene transferase monomer)
   enzyme: sesamin methylene transferase [Sinomonas sp. No.22], encoded by sesA
- S-adenosyl-L-methionine + (R)-reticuline => (R)-laudanine + S-adenosyl-L-homocysteine + H+ (EC 2.1.1.291; RXN-8701)
   enzyme: (R)-reticuline 7-O-methyltransferase, gene not recorded (protein (R,S)-reticuline 7-O-methyltransferase)
   enzyme: (R,S)-reticuline 7-O-methyltransferase [Papaver somniferum], encoded by 7OMT
- S-adenosyl-L-methionine + a cytidine 32 in tRNA => a 2'-O-methylcytidine32 in tRNA + S-adenosyl-L-homocysteine + H+ (EC 2.1.1.200, 2.1.1.205; RXN-11866)
   enzyme: tRNA Cm32 methyltransferase [Escherichia coli], encoded by trmJ (b2532); located in cytosol
- S-adenosyl-L-methionine + an amine => S-adenosyl-L-homocysteine + a methylated amine (EC 2.1.1.49; AMINE-N-METHYLTRANSFERASE-RXN)
   enzyme: indolethylamine N-methyltransferase [Homo sapiens], encoded by INMT (O95050)
- S-adenosyl-L-methionine + a uracil2634 in 25S rRNA => S-adenosyl-L-homocysteine + an N3-methyluracil2634 in 25S rRNA + H+ (EC 2.1.1.313; RXN-15846)
   enzyme: 25S rRNA (uracil2634-N3)-methyltransferase [Saccharomyces cerevisiae], encoded by BMT5 (YIL096C)
- S-adenosyl-L-methionine + thiophenol => thioanisole + S-adenosyl-L-homocysteine (EC 2.1.1.9; RXN-13726)
   enzyme: thiophenol-S-methyltransferase, gene not recorded (protein thiol methyltransferase)
   enzyme: thiol S-methyltransferase [Physcomitrella patens], encoded by SABATH1
- S-adenosyl-L-methionine + C31-phthiotriol => S-adenosyl-L-homocysteine + C32-phthiocerol A + H+ (EC 2.1.1.M12; RXN-17208)
   enzyme: C31-phthiotriol methyltransferase [Mycobacterium tuberculosis], encoded by Rv2952
- 2 S-adenosyl-L-methionine + adenine2085 in 23S rRNA => 2 S-adenosyl-L-homocysteine + N6-dimethyladenine2085 in 23S rRNA + 2 H+ (EC 2.1.1.184; RXN-11597)
   enzyme: 23S rRNA (adenine2085-N6)-dimethyltransferase [Saccharopolyspora erythraea], encoded by ermE (SACE_0733)
- S-adenosyl-L-methionine + a guanine527 in 16S rRNA => S-adenosyl-L-homocysteine + an N7-methylguanine527 in 16S rRNA (EC 2.1.1.170; RXN-11578)
   enzyme: 16S rRNA m7G527 methyltransferase [Escherichia coli], encoded by rsmG (b3740); located in cytosol
- an N10-formyltetrahydrofolate + an L-methionyl-[initiator tRNAMet] => a tetrahydrofolate + an N-formyl-L-methionyl-[initiator tRNAmet] + H+ (EC 2.1.2.9; METHIONYL-TRNA-FORMYLTRANSFERASE-RXN)
   enzyme: 10-formyltetrahydrofolate:L-methionyl-tRNAfMet N-formyltransferase [Escherichia coli], encoded by fmt (b3288); cofactors: Mg2+, K+
- S-adenosyl-L-methionine + (2S)-eriodictyol => H+ + homoeriodictyol + S-adenosyl-L-homocysteine (EC 2.1.1.-; RXN-7753)
   enzyme: eriodictyol 3'-O-methyltransferase [Oryza sativa], encoded by ROMT-9 (Os08g0157500)
   enzyme: eriodictyol 3'-O-methyltransferase [Arabidopsis thaliana], encoded by CCoAOMT7 (At4g26220); cofactors: Mg2+
- S-adenosyl-L-methionine + ajmaline => S-adenosyl-L-homocysteine + Nβ-methylajmaline (EC 2.1.1.M49; RXN-19989)
   enzyme: ajmaline Nβ-methyltransferase [Rauvolfia serpentina], encoded by ANMT (A0A075D654)
- S-adenosyl-L-methionine + a cytidine34 in tRNA => a 2'-O-methylcytidine34 in tRNA + S-adenosyl-L-homocysteine + H+ (EC 2.1.1.207; RXN-11860)
   enzyme: tRNA (cytidine-2'-O)-ribose methyltransferase [Escherichia coli], encoded by trmL (b3606); located in cytosol
- S-adenosyl-L-methionine + a [protein]-L-arginine => S-adenosyl-L-homocysteine + [protein]-N5-methyl-L-arginine + H+ (EC 2.1.1.322; RXN-16890)
   enzyme: arginine N5 methyltransferase [Saccharomyces cerevisiae], encoded by RMT2 (YDR465C)
- S-adenosyl-L-methionine + a cytosine2870 in 25S rRNA => S-adenosyl-L-homocysteine + a 5-methylcytosine2870 in 25S rRNA + H+ (EC 2.1.1.310; RXN-15843)
   enzyme: 25S rRNA (cytosine2870-C5)-methyltransferase [Saccharomyces cerevisiae], encoded by NOP2 (YNL061W)
- S-adenosyl-L-methionine + a cytidine1402 in 16S rRNA => S-adenosyl-L-homocysteine + a 2'-O-methylcytidine1402 in 16S rRNA + H+ (EC 2.1.1.198; RXN-11637)
   enzyme: 16S rRNA 2'-O-ribose C1402 methyltransferase [Escherichia coli], encoded by rsmI (b3146); located in cytosol
- S-adenosyl-L-methionine + adenine2030 in 23S rRNA => an N6-methyladenine2030 in 23S rRNA + S-adenosyl-L-homocysteine + H+ (EC 2.1.1.266; RXN0-6998)
   enzyme: 23S rRNA m6A2030 methyltransferase [Escherichia coli], encoded by rlmJ (b3499); located in cytosol
- 2 S-adenosyl-L-methionine + a 2-demethylmenaquinone + a reduced flavodoxin => a 2-demethyl-8-methylmenaquinone + S-adenosyl-L-homocysteine + L-methionine + 5'-deoxyadenosine + an oxidized flavodoxin + 2 H+ (EC 2.1.1.350; RXN-18518)
   enzyme: 2-demethylmenaquinone C8-methyltransferase [Wolinella succinogenes], encoded by mqnK (Q7MAP2)
- 2 S-adenosyl-L-methionine + an adenine57/adenine58 in tRNA => 2 S-adenosyl-L-homocysteine + N1-methyladenine57/N1-methyladenine58 in tRNA + 2 H+ (EC 2.1.1.219; RXN-12469)
   enzyme: tRNA (adenine57-N1/adenine58-N1)-methyltransferase [Pyrococcus abyssi], encoded by trmI (PYRAB04300)
- S-adenosyl-L-methionine + tryptamine => S-adenosyl-L-homocysteine + N-methyltryptamine + H+ (EC 2.1.1.49; RXN-19909)
   enzyme: tryptamine N-methyltransferase [Homo sapiens], encoded by INMT (O95050)
- S-adenosyl-L-methionine + a [phosphatase 2A protein] C-terminal L-leucine => S-adenosyl-L-homocysteine + a [phosphatase 2A protein] C-terminal L-leucine methyl ester (EC 2.1.1.233; RXN-12317)
   enzyme: leucine carboxy methyltransferase [Homo sapiens], encoded by LCMT1 (CGI-68)
- 4 S-adenosyl-L-methionine + adenine1518/adenine1519 in 16S rRNA => N6-dimethyladenine1518/N6-dimethyladenine1519in 16S rRNA + 4 S-adenosyl-L-homocysteine + 4 H+ (EC 2.1.1.182; RXN-11633)
   enzyme: 16S rRNA m62A1518,m62A1519 dimethyltransferase [Escherichia coli], encoded by rsmA (b0051); cofactors: Mg2+; located in cytosol
- S-adenosyl-L-methionine + a 5-(methoxycarbonylmethoxy)uridine34 in tRNA => S-adenosyl-L-homocysteine + a 5-(methoxycarbonylmethoxy)-2'-O-methyluridine34 in tRNA + H+ (EC 2.1.1.M27; RXN0-7168)
   enzyme: tRNA (5-methoxycarbonylmethoxyuridine)-ribose methyltransferase [Escherichia coli], encoded by trmL (b3606); located in cytosol
- S-adenosyl-L-methionine + a cytosine967 in 16S rRNA => a 5-methylcytosine967 in 16S rRNA + S-adenosyl-L-homocysteine + H+ (EC 2.1.1.176; RXN-11591)
   enzyme: 16S rRNA m5C967 methyltransferase [Escherichia coli], encoded by rsmB (b3289); located in cytosol
- S-adenosyl-L-methionine + a guanine2069 in 23S rRNA => an N7-methylguanine2069 in 23S rRNA + S-adenosyl-L-homocysteine (EC 2.1.1.264; RXN0-6950)
   enzyme: 23S rRNA m7G2069 methyltransferase [Escherichia coli], encoded by rlmL (b0948); located in cytosol
- S-adenosyl-L-methionine + a [histone H3]-L-lysine-9 => S-adenosyl-L-homocysteine + a [histone H3] N6-methyl-L-lysine-9 + H+ (EC 2.1.1.367; RXN-20599)
   enzyme: Histone-lysine N-methyltransferase SUV39H2 [Homo sapiens], encoded by KMT1B (Q9H5I1); located in nucleus
   enzyme: Histone-lysine N-methyltransferase EHMT2 [Homo sapiens], encoded by KMT1C (Q96KQ7); located in nuclear lumen, nucleus
   enzyme: Histone-lysine N-methyltransferase EHMT1 [Homo sapiens], encoded by KMT1D (Q9H9B1); located in nuclear lumen, nucleus
   enzyme: Histone-lysine N-methyltransferase SETDB1 [Homo sapiens], encoded by KMT1E (Q15047); located in plasma membrane (sensu Animalia), cytosol, nuclear lumen, nucleus, cytoskeleton
   enzyme: Histone-lysine N-methyltransferase SETDB2 [Homo sapiens], encoded by KMT1F (Q96T68); located in cytosol, nuclear lumen, nucleus
   enzyme: PR domain zinc finger protein 2 [Homo sapiens], encoded by KMT8 (Q13029); located in Golgi apparatus, nucleus
   enzyme: Histone-lysine N-methyltransferase SUV39H1 [Homo sapiens], encoded by KMT1A (O43463); located in nuclear lumen, nucleus
- S-adenosyl-L-methionine + adenosine1067 in 23S rRNA => 2-O-methyladenosine1067 in 23S rRNA + S-adenosyl-L-homocysteine + H+ (EC 2.1.1.230; RXN-12464)
   enzyme: 23S rRNA (adenine1067-2'-O)-methyltransferase [Streptomyces azureus], encoded by tsnR (P18644); inhibited by S-adenosyl-L-homocysteine (competitive)
- 4 S-adenosyl-L-methionine + a guanine26/guanine27 in tRNA => an N2-dimethylguanine26/N2-dimethylguanine27 + 4 S-adenosyl-L-homocysteine + 4 H+ (EC 2.1.1.215; RXN-12382)
   enzyme: tRNA (guanine26-N2/guanine27-N2)-dimethyltransferase [Aquifex aeolicus], encoded by trm1 (aq_841)
- S-adenosyl-L-methionine + a guanosine18 in tRNA => a 2'-O-methylguanosine18 in tRNA + S-adenosyl-L-homocysteine + H+ (EC 2.1.1.34; 2.1.1.34-RXN)
   enzyme: tRNA (Gm18) 2'-O-methyltransferase [Escherichia coli], encoded by trmH (b3651); located in cytosol
- S-adenosyl-L-methionine + welwitindolinone C isothiocyanate => S-adenosyl-L-homocysteine + N-methylwelwitindolinone C isothiocyanate + H+ (EC 2.1.1.M44; RXN-19292)
   enzyme: welwitindolinone C isothiocyanate N-methyltransferase [Hapalosiphon welwitschii UTEX B 1830], encoded by welM (A0A067YYI8)
- S-adenosyl-L-methionine + a guanine2535 in 23S rRNA => S-adenosyl-L-homocysteine + an N1-methylguanine2535 in 23S rRNA + H+ (EC 2.1.1.209; RXN-12228)
   enzyme: 23S rRNA (guanine2535-N1)-methyltransferase [Streptomyces viridochromogenes], encoded by aviRa (Q9F5K5)
- S-adenosyl-L-methionine + trans-aconitate => (E)-3-(methoxycarbonyl)pent-2-enedioate + S-adenosyl-L-homocysteine (EC 2.1.1.144; RXN0-2441)
   enzyme: trans-aconitate 2-methyltransferase [Escherichia coli], encoded by tam (b1519); inhibited by S-adenosyl-L-homocysteine; located in cytosol
- 2 S-adenosyl-L-methionine + N-acetyldemethyl-L-phosphinothricin + a reduced unknown electron carrier => N-acetylphosphinothricin + 5'-deoxyadenosine + L-methionine + S-adenosyl-L-homocysteine + 2 H+ + an oxidized unknown electron carrier (EC 2.1.1.326; RXN-17199)
   enzyme: N-acetyl-demethylphophinothricin P-methyltransferase [Kitasatospora phosalacinea], encoded by phpK (A0A059U454); cofactors: cob(III)alamin, a [4Fe-4S] iron-sulfur cluster
   enzyme: N-acetylphophinothricin P-methyltransferase [Streptomyces hygroscopicus], encoded by bcpD (Q54273); cofactors: a [4Fe-4S] iron-sulfur cluster, cob(III)alamin
- S-adenosyl-L-methionine + tellurite => methanetelluronate + S-adenosyl-L-homocysteine (EC 2.1.1.265; RXN0-6576)
   enzyme: tellurite methyltransferase [Escherichia coli], encoded by tehB (b1430); located in cytosol
- S-adenosyl-L-methionine + an N2-methylguanine26/guanine27 in tRNA => an N2 dimethylguanine26/guanine27 in tRNA + S-adenosyl-L-homocysteine + H+ (EC 2.1.1.215; RXN-12379)
   enzyme: tRNA (N2-methylguanine26-N2-methyltransferase [Aquifex aeolicus], encoded by trm1 (aq_841)
- methylamine + L-glutamate => N-methyl-L-glutamate + ammonium (EC 2.1.1.21; 2.1.1.21-RXN)
   enzyme: N-methyl-L-glutamate synthase, gene not recorded (protein glutamate--methylamine ligase monomer); cofactors: FMN; inhibited by hydroxylamine, hydrazine
- S-adenosyl-L-methionine + a phthiotriol => S-adenosyl-L-homocysteine + a phthiocerol + H+ (EC 2.1.1.M12; RXN-17243)
   enzyme: phthiotriol methyltransferase [Mycobacterium tuberculosis], encoded by Rv2952
   enzyme: phthiotriol methyltransferase [Mycobacterium bovis], encoded by Mb2976 (BQ2027_MB2976)
- S-adenosyl-L-methionine + a thiopurine => S-adenosyl-L-homocysteine + a thiopurine S-methylether + H+ (EC 2.1.1.67; THIOPURINE-S-METHYLTRANSFERASE-RXN)
   enzyme: thiopurine S-methyltransferase [Homo sapiens], encoded by TPMT (P51580); located in extracellular space, cytoplasm
- S-adenosyl-L-methionine + cirsiliol => H+ + S-adenosyl-L-homocysteine + cirsilineol (EC 2.1.1.-; RXN-14659)
   enzyme: cirsiliol 3'-O-methyltransferase, gene not recorded (protein phenylpropanoid and flavonoid O-methyltransferase); cofactors: Mg2+
   enzyme: enzyme [Ocimum basilicum], encoded by PFOMT-1
- S-adenosyl-L-methionine + a uracil1939 in 23S rRNA => a 5-methyluracil1939 in 23S rRNA + S-adenosyl-L-homocysteine + H+ (EC 2.1.1.190; RXN-11601)
   enzyme: 23S rRNA m5U1939 methyltransferase [Escherichia coli], encoded by rlmD (b2785); cofactors: a [4Fe-4S] iron-sulfur cluster; located in cytosol
- S-adenosyl-L-methionine + demethyllactenocin => lactenocin + S-adenosyl-L-homocysteine + H+ (EC 2.1.1.-; RXN-15070)
   enzyme: demethyllactenocin O-methyltransferase [Streptomyces fradiae], encoded by tylE (Q9ZHQ4); cofactors: Mg2+
- S-adenosyl-L-methionine + (2R,3S)-3-isopropylmalate => (2S,3R)-3-hydroxy-2-isopropyl-4-methoxy-4-oxobutanoate + S-adenosyl-L-homocysteine (EC 2.1.1.145; RXN3O-9965)
   enzyme: Trans-aconitate 3-methyltransferase [Saccharomyces cerevisiae], encoded by TMT1 (YER175C); located in cytosol, cytoplasm
- S-adenosyl-L-methionine + a [histone H4] N6-methyl-L-lysine-20 => S-adenosyl-L-homocysteine + a [histone H4] N6,N6-dimethyl-L-lysine-20 + H+ (EC 2.1.1.362; RXN-20609)
   enzyme: [histone-H4]-lysine-20 N-methyltransferase [Homo sapiens], encoded by KMT5C (PP7130); located in nuclear lumen, nucleus
   enzyme: [histone-H4]-lysine-20 N-methyltransferase [Homo sapiens], encoded by KMT5B (CGI-85); located in nucleus, nuclear lumen
- S-adenosyl-L-methionine + a guanine966 in 16S rRNA => S-adenosyl-L-homocysteine + an N2-methylguanine966 in 16S rRNA + H+ (EC 2.1.1.171; RXN0-6515)
   enzyme: 16S rRNA m2G966 methyltransferase [Escherichia coli], encoded by rsmD (b3465); located in cytosol
- S-adenosyl-L-methionine + a guanine37 in tRNA => an N1-methylguanine37 in tRNA + S-adenosyl-L-homocysteine + H+ (EC 2.1.1.228; RXN-12458)
   enzyme: tRNA (guanine37-N1)-methyltransferase [Saccharomyces cerevisiae], encoded by TRM5 (YHR070W)
   enzyme: tRNA m1G37 methyltransferase [Escherichia coli], encoded by trmD (b2607); cofactors: Mg2+; inhibited by adenosine (competitive), sinefungin (competitive), S-adenosyl-L-homocysteine (competitive); located in cytosol
- S-adenosyl-L-methionine + Nα-methyl-L-histidine => Nα,Nα-dimethyl-L-histidine + S-adenosyl-L-homocysteine + H+ (EC 2.1.1.44; RXN-14437)
   enzyme: Ergothioneine biosynthesis protein 1 [Neurospora crassa], encoded by egt-1 (NCU04343)
   enzyme: Histidine N-alpha-methyltransferase [Mycobacterium smegmatis], encoded by egtD (MSMEG_6247)
- S-adenosyl-L-methionine + a uridine32 in tRNA => a 2'-O-methyluridine32 in tRNA + S-adenosyl-L-homocysteine + H+ (EC 2.1.1.200; RXN-11867)
   enzyme: tRNA Um32 methyltransferase [Escherichia coli], encoded by trmJ (b2532); located in cytosol
- S-adenosyl-L-methionine + a 3-(1-hydroxyethyl) chlorophyllide d => S-adenosyl-L-homocysteine + a bacteriochlorophyllide c + H+ (EC 2.1.1.333; RXN-17449)
   enzyme: 12-ethyl-3-(1-hydroxyethyl)-8-isobutylbacteriochlorophyllide d C-20 methyltransferase [Chlorobaculum limnaeum], encoded by bchU (J7HKM8)
- S-adenosyl-L-methionine + furfuryl thiol => furfuryl methyl sulfide + S-adenosyl-L-homocysteine + H+ (EC 2.1.1.9; RXN-13727)
   enzyme: furfuryl thiol S-methyltransferase, gene not recorded (protein thiol methyltransferase)
   enzyme: thiol S-methyltransferase [Physcomitrella patens], encoded by SABATH1
- S-adenosyl-L-methionine + L-tryptophan => S-adenosyl-L-homocysteine + 2-methyl-L-tryptophan + H+ (EC 2.1.1.106; RXN-16751)
   enzyme: L-tryptophan C2-methyltranferase [Streptomyces laurentii], encoded by tsrM (C0JRZ9); cofactors: methylcob(III)alamin, a [4Fe-4S] iron-sulfur cluster
- S-adenosyl-L-methionine + a uracil1498 in 16S rRNA => S-adenosyl-L-homocysteine + an N3-methyluracil1498 in 16S rRNA + H+ (EC 2.1.1.193; RXN-11598)
   enzyme: 16S rRNA m3U1498 methyltransferase [Escherichia coli], encoded by rsmE (b2946); located in cytosol
- S-adenosyl-L-methionine + norajmaline => S-adenosyl-L-homocysteine + Nβ-methylnorajmaline (EC 2.1.1.M49; RXN-19990)
   enzyme: norajmaline Nβ-methyltransferase [Rauvolfia serpentina], encoded by ANMT (A0A075D654)
- S-adenosyl-L-methionine + L-homocysteine => L-methionine + S-adenosyl-L-homocysteine + H+ (EC 2.1.1.10; HOMOCYSTEINE-S-METHYLTRANSFERASE-RXN)
   enzyme: S-adenosylmethionine:homocysteine S-methyltransferase [Arabidopsis thaliana], encoded by HMT1 (At3g25900); activated by L-methionine (allosteric)
   enzyme: S-adenosyl-L-methionine:homocysteine S-methyltransferase [Arabidopsis thaliana], encoded by HMT2 (At3g63250)
- methanol + Coα-[α-(5-hydroxybenzimidazolyl)]-cobamide + H+ => Coα-[α-(5-hydroxybenzimidazolyl)]-Coβ-methylcobamide + H2O (EC 2.1.1.90; 2.1.1.90-RXN)
   enzyme: methanol:5-hydroxybenzimidazolylcobamide Co-methyltransferase [Methanosarcina barkeri], encoded by mtaB (Mbar_A0741); cofactors: Coα-[α-(5-hydroxybenzimidazolyl)]-cobamide, Zn2+; inhibited by pyridoxal 5'-phosphate
- S-adenosyl-L-methionine + a cytosine2278 in 25S rRNA => S-adenosyl-L-homocysteine + a 5-methylcytosine2278 in 25S rRNA + H+ (EC 2.1.1.311; RXN-15844)
   enzyme: 25S rRNA (cytosine2278-C5)-methyltransferase [Saccharomyces cerevisiae], encoded by RCM1 (YNL022C)
- S-adenosyl-L-methionine + (-)-jasmonate => S-adenosyl-L-homocysteine + (-)-methyl jasmonate (EC 2.1.1.141; RXN-10768)
   enzyme: methyl (-)-jasmonate methylesterase, gene not recorded (protein S-adenosyl L-methionine:jasmonic acid carboxyl methyltransferase)
   enzyme: jasmonate O-methyltransferase [Arabidopsis thaliana], encoded by JMT
- S-adenosyl-L-methionine + a cytidine1402 in 16S rRNA => S-adenosyl-L-homocysteine + an N4-methylcytidine1402  in 16S rRNA + H+ (EC 2.1.1.199; RXN-11638)
   enzyme: 16S rRNA m4C1402 methyltransferase [Escherichia coli], encoded by rsmH (b0082); located in cytosol
- S-adenosyl-L-methionine + a guanine1207 in 16S rRNA => S-adenosyl-L-homocysteine + an N2-methylguanine1207 in 16S rRNA + H+ (EC 2.1.1.172; RXN-11576)
   enzyme: 16S rRNA m2G1207 methyltransferase [Escherichia coli], encoded by rsmC (b4371); cofactors: Mg2+; located in cytosol
- S-adenosyl-L-methionine + nocamycin E => nocamycin I + S-adenosyl-L-homocysteine (EC 2.1.1.351; RXN-19059)
   enzyme: nocamycin E O-methyltransferase [Saccharothrix syringae], encoded by ncmP (EKG83_19125)
- S-adenosyl-L-methionine + a [histone H4]-L-lysine-20 => S-adenosyl-L-homocysteine + a [histone H4] N6-methyl-L-lysine-20 + H+ (EC 2.1.1.361; RXN-20603)
   enzyme: [histone-H4]-lysine-20 N-methyltransferase [Homo sapiens], encoded by KMT5A (Q9NQR1); located in cytosol, nucleus, cytoskeleton
- S-adenosyl-L-methionine + an adenine9  in tRNA => N1-methyladenine9 in tRNA + S-adenosyl-L-homocysteine + H+ (EC 2.1.1.218; RXN-12471)
   enzyme: tRNA (adenine9-N1)-methyltransferase [Thermococcus kodakarensis], encoded by TK0422
   enzyme: tRNA (adenine9-N1)-methyltransferase [Sulfolobus acidocaldarius], encoded by Saci_1677
- S-adenosyl-L-methionine + (R)-norlaudanosoline => S-adenosyl-L-homocysteine + (R)-laudanosoline + H+ (EC 2.1.1.49; RXN-19910)
   enzyme: (R)-norlaudanosoline N-methyltransferase [Homo sapiens], encoded by INMT (O95050)
- S-adenosyl-L-methionine + a (4E,8E)-sphinga-4,8-dienine ceramide => a 9-methyl-(4E,8E)-sphinga-4,8-dienine ceramide + S-adenosyl-L-homocysteine + H+ (EC 2.1.1.317; RXN-16336)
   enzyme: sphingolipid C9-methyltransferase [Komagataella pastoris], encoded by RPPA04580 (PAS_chr4_0465)
- S-adenosyl-L-methionine + (-)-catechin => S-adenosyl-L-homocysteine + (-)-3'-methylcatechin + H+ (EC 2.1.1.42; RXN-19656)
   enzyme: catechin 3'-O-methyltransferase [Oryza sativa], encoded by ROMT-9 (Os08g0157500)
- S-adenosyl-L-methionine + a pseudouridine1915 in 23S rRNA => S-adenosyl-L-homocysteine + an N3-methylpseudouridine1915 in 23S rRNA + H+ (EC 2.1.1.177; RXN-11592)
   enzyme: 23S rRNA m3Ψ1915 methyltransferase [Escherichia coli], encoded by rlmH (b0636); located in cytosol
- S-adenosyl-L-methionine + a guanine745 in 23S rRNA => an N1-methylguanine745 in 23S rRNA + S-adenosyl-L-homocysteine + H+ (EC 2.1.1.187; RXN-11573)
   enzyme: 23S rRNA m1G745 methyltransferase [Escherichia coli], encoded by rlmA (b1822); cofactors: Zn2+; located in cytosol
- S-adenosyl-L-methionine + a demethylmenaquinol => a menaquinol + S-adenosyl-L-homocysteine + H+ (EC 2.1.1.163; RXN-11046)
   enzyme: S-adenosylmethionine:2-demethylmenaquinol methyltransferase, gene not recorded
   enzyme: S-adenosylmethionine:2-demethylmenaquinol methyltransferase [Geobacillus stearothermophilus], encoded by menH (O86169)
- S-adenosyl-L-methionine + a [histone H3]-L-lysine-27 => S-adenosyl-L-homocysteine + a [histone H3] N6-methyl-L-lysine-27 + H+ (EC 2.1.1.369; RXN-20600)
   enzyme: Histone-lysine N-methyltransferase EZH2 [Homo sapiens], encoded by KMT6A (Q15910); located in nucleus, cytoplasm, nuclear lumen
   enzyme: Histone-lysine N-methyltransferase EZH1 [Homo sapiens], encoded by KMT6B (Q92800); located in nuclear lumen, nucleus
- S-adenosyl-L-methionine + a 3'-hydroxy-flavonoid => S-adenosyl-L-homocysteine + a 3'-methoxyflavonoid (EC 2.1.1.267; RXN-13955)
   enzyme: 3'-hydroxyflavonoid O-methyltransferase [Catharanthus roseus], encoded by CrOMT2 (Q8GSN1)
   enzyme: flavonoid 3′-O-methyltransferase [Oryza sativa], encoded by ROMT-9 (Os08g0157500)
- S-adenosyl-L-methionine + a cytosine38 in tRNA => a 5-methylcytosine38 in tRNA + S-adenosyl-L-homocysteine + H+ (EC 2.1.1.204; RXN-11855)
   enzyme: RNA (cytosine38-C5)-methyltransferase [Homo sapiens], encoded by TRDMT1 (O14717)
- S-adenosyl-L-methionine + a guanine46 in tRNA => an N7-methylguanine46 in tRNA + S-adenosyl-L-homocysteine (EC 2.1.1.33; TRNA-GUANINE-N7--METHYLTRANSFERASE-RXN)
   enzyme: tRNA m7G46 methyltransferase [Escherichia coli], encoded by trmB (b2960); located in cytosol
- S-adenosyl-L-methionine + guanosine2251 in 23S rRNA => 2-O-methylguanosine2251 in 23S rRNA + S-adenosyl-L-homocysteine + H+ (EC 2.1.1.185; RXN-11588)
   enzyme: 23S rRNA 2'-O-ribose G2251 methyltransferase [Escherichia coli], encoded by rlmB (b4180); located in cytosol
- L-ornithine + carbamoyl phosphate <=> H+ + L-citrulline + phosphate (EC 2.1.3.3; RXN-13482)
   enzyme: ornithine carbamoyltransferase, gene not recorded
